WASHC2C (family with sequence similarity 21, member C)
Signalling relations curated in SPIKE. Organism: Homo sapiens.

- Interacts with: ATXN1 (IP) [PMID 16713569]